One lipid class (a kind of Ganglioside GM3), from SwissLipids.
SMILES: O([C@@H]1[C@H]([C@H](O[C@@H]2[C@H](O[C@@H](OC[C@@H]([C@@H]([C@@H](CCCCCCCCCCCCCC)O)O)NC(=O)*)[C@@H]([C@H]2O)O)CO)O[C@@H]([C@@H]1O)CO)O)[C@]3(O[C@H]([C@@H]([C@H](C3)O)NC(C)=O)[C@@H]([C@@H](CO)O)O)C([O-])=O

This is Ganglioside GM3(t18:0).